Organism: Desulfovibrio salexigens DSM 2638
Source: RegPrecise 3
Regulator type: Transcription factor
Size: 2 genes in 1 operons
Method: comparative genomics reconstruction; positions are relative to the first gene's start codon

Regulated operons:
Operon DVU0943-DVU0944
  Sites: TGCAAACTTTGCTTTGCA at -189 (score 5); TGCAAGCCCAAGTAATCA at -155 (score 3.8)
  DVU0943 (Desal_0416): Uncharacterized membrane protein family UPF0324
  DVU0944 (Desal_0415): hypothetical protein

Regulon: DVU0539/DVU0946 regulon
Regulator family: Fis
Regulator locus tag: Desal_0412
Regulog: DVU0539/DVU0946 - Desulfovibrionales
